Organism: Shigella flexneri

Member: Bifunctional protein GlmU, gene glmU (SF3810), UniProt Q83IY3, EC 2.7.7.23, 2.3.1.157
  alpha-D-glucosamine 1-phosphate + acetyl-CoA = N-acetyl-alpha-D-glucosamine 1-phosphate + CoA + H(+) [RHEA:13725]
  N-acetyl-alpha-D-glucosamine 1-phosphate + UTP + H(+) = UDP-N-acetyl-alpha-D-glucosamine + diphosphate [RHEA:13509]
  Cofactors: Mg(2+)
  Location: Cytoplasm
  Evidence for the pathway: by sequence model

Pathway: LPS lipid A biosynthesis (bacterial outer membrane biogenesis) in Shigella flexneri.
